Schematic diagram illustrating the possible mechanisms responsible for CORM-2 effects on LPS-induced VCAM-1 expression in RASFs
The CO donor CORM-2 inhibits LPS-induced vascular cell adhesion molecule-1 expression and leukocyte adhesion in human rheumatoid synovial fibroblasts. Pei-Ling Chi, et al. Br J Pharmacol. 2014 Jun;171(12):2993-3009. PMC4055201, F8

Schematic diagram illustrating the possible mechanisms responsible for CORM-2 effects on LPS-induced VCAM-1 expression in RASFs. LPS activates a TLR4/MyD88/TRAF6/c-Src pathway leading to enhance two distinct signalling cascades, including NIK/IKKα/β-dependent activation of NF-κB and MAPKs-dependent activation of AP-1 transcription factors in RASFs. CORM-released CO decreased inflammatory responses by interfering with activation of NF-κΒ and AP-1, and expression of VCAM-1 protein, thereby suppressing leukoyte adhesion to RASFs.

Text mining of the figure suggests these Homo sapiens genes: MYD88, TRAF6, VCAM1, FOS, JUN
